Tryprostatin A (cpd31225) in ModelSEED biochemistry

formula C22H27N3O3, charge 0, mass 381.2052; SMILES COc1ccc2c(C[C@@H]3NC(=O)[C@@H]4CCCN4C3=O)c(CC=C(C)C)[nH]c2c1; InChIKey XNRPVPHNDQHWLJ-PMACEKPBSA-N

Synonyms: (3S,8aS)-3-{[6-methoxy-2-(3-methylbut-2-en-1-yl)-1H-indol-3-yl]methyl}hexahydropyrrolo[1,2-a]pyrazine-1,4-dione

KEGG C20607; MetaCyc CPD-15262; ChEBI 72761

Formed in:
- S-Adenosyl-L-methionine + 6-Hydroxytryprostatin B <=> S-Adenosyl-homocysteine + H+ + Tryprostatin A (rxn40344, EC 2.1.1.293)
Consumed in:
- NADPH + O2 + H+ + Tryprostatin A => 2 H2O + NADP + Fumitremorgin C (rxn40220, EC 1.14.21.10)
- O2 + Reduced flavin + Tryprostatin A <=> 2 H2O + H+ + Flavin + Fumitremorgin C (rxn41758, EC 1.14.19.71)
- O2 + Tryprostatin A + reduced [NADPH--hemoprotein reductase] <=> 2 H2O + H+ + Fumitremorgin C + oxidized [NADPH--hemoprotein reductase] (rxn50448)